MNXR120819: reaction in the MetaNetX namespace

Reaction: C36-phenolphthiodiolenone A + H(+) + NADPH = C36-phenolphthiodiolone A + NADP(+)
Mass and charge balanced.
Compounds:
- C36-phenolphthiodiolenone A (MNXM164644; metacycM:CPD-18660), C36H62O4, charge 0, SMILES CCC(=O)/C(C)=C/CCC[C@@H](O)C[C@H](O)CCCCCCCCCCCCCCCCCCC1=CC=C(O)C=C1
- H(+) (MNXM1; mnx:PROTON), H, charge 1, SMILES [H+]
- NADPH (MNXM738702; chebi:57783), C21H26N7O17P3, charge -4, SMILES NC(=O)C1=CN([C@@H]2O[C@H](COP(=O)([O-])OP(=O)([O-])OC[C@H]3O[C@@H](N4C=NC5=C4N=CN=C5N)[C@H](OP(=O)([O-])[O-])[C@@H]3O)[C@@H](O)[C@H]2O)C=CC1
- C36-phenolphthiodiolone A (MNXM164645; metacycM:CPD-18694), C36H64O4, charge 0, SMILES CCC(=O)[C@@H](C)CCCC[C@@H](O)C[C@H](O)CCCCCCCCCCCCCCCCCCC1=CC=C(O)C=C1
- NADP(+) (MNXM5; chebi:58349), C21H25N7O17P3, charge -3, SMILES NC(=O)C1=CC=C[N+]([C@@H]2O[C@H](COP(=O)([O-])OP(=O)([O-])OC[C@H]3O[C@@H](N4C=NC5=C4N=CN=C5N)[C@H](OP(=O)([O-])[O-])[C@@H]3O)[C@@H](O)[C@H]2O)=C1
EC numbers: 1.1.1.M10

The same reaction in each source database:
- MetaCyc RXN-17304: C36-phenolphthiodiolone A + NADP+ <= C36-phenolphthiodiolenone A + NADPH + H+
- ModelSEED rxn40555: NADP + (4S,9R,11R)-9,11-dihydroxy-29-(4-hydroxyphenyl)-4-methylnonacosan-3-one = NADPH + H+ + (4E,9R,11R)-9,11-dihydroxy-29-(4-hydroxyphenyl)-4-methylnonacos-4-en-3-one
